CDC6 (Homo sapiens): relations recorded in Comparative Toxicogenomics Database
This database curates links between chemicals and genes. Its gene-to-gene pairs are inferred by rule, often only because both genes are linked to the same chemical, so the cited papers may not show a direct effect.

CDC6 has its expression controlled by AKT1 [PMID 20862710]; EGF [PMID 24758408]; MAPK1 [PMID 20862710]; MAPK3 [PMID 20862710]; PIK3CA [PMID 20453058]; PPARA [PMID 19710929].
CDC6 has its state changed by CYP2A6 [PMID 16862215].
CDC6 is affected by (-)-citrinin [PMID 30428381]; (-)-demecolcine [PMID 23649840]; (S)-colchicine [PMID 24211769]; 17beta-estradiol [PMID 16474171, 17268063, 18310284, 19167446, 24758408, 32145629]; 17beta-hydroxy-17-methylestra-4,9,11-trien-3-one [PMID 19318562]; 2,3,7,8-tetrachlorodibenzodioxine [PMID 16102516, 21632981, 26159488, 32109520]; 2-(2-amino-3-methoxyphenyl)chromen-4-one [PMID 20862710]; 2-palmitoylglycerol [PMID 37199045]; 5-fluorouracil [PMID 15342418, 16557594, 16709241, 17039268, 19272435]; 5-formyltetrahydrofolic acid [PMID 15342418]; Arsenic Trioxide [PMID 20862710, 23255470]; Atropine [PMID 17390078]; CGP 52608 [PMID 28238834]; Copper [PMID 30911355]; Dasatinib [PMID 20579391]; Enterolactone [PMID 19167446]; FR900359 [PMID 37730182]; GW 4064 [PMID 31437187]; Glyphosate [PMID 31295307]; L-ascorbic acid [PMID 17639512]; LY294002 [PMID 36725023]; Lasiocarpine [PMID 32234424]; N(alpha)-methyl-L-tryptophan [PMID 31054353]; N-methyl-4-phenylpyridinium [PMID 24810058]; N-nitrosodimethylamine [PMID 19031421].
CDC6 is affected by Nicotine [PMID 16862215]; PX-866 [PMID 26660119]; Resveratrol [PMID 15767336, 19167446, 23557933]; SB 203580 [PMID 20862710]; TDZD-8 [PMID 17440966]; Vincristine [PMID 23649840]; acrylamide [PMID 32763439]; adenine [PMID 24211769]; afimoxifene [PMID 21233418]; aflatoxin B1 [PMID 20106945, 21641981, 22100608, 23630614]; all-trans-retinoic acid [PMID 15498508, 16249480, 33167477]; antimycin A [PMID 33512557, 34642769]; azathioprine [PMID 22623647]; benzo[a]pyrene [PMID 16120219, 20713471, 27901495, 32234424]; benzo[a]pyrene diol epoxide I [PMID 20382639, 26238291]; benzoates [PMID 29472718]; bicalutamide [PMID 15887248]; bisphenol A [PMID 16474171, 17268063, 25181051, 26063408, 29027980, 29275510 and 3 more]; caffeine [PMID 35688186]; calcitriol [PMID 21592394]; cannabidiol [PMID 21542829, 36519830]; carbamazepine [PMID 24752500]; cetylpyridinium [PMID 36725023]; chelator [PMID 30911355]; cisplatin [PMID 24211769, 27594783].
CDC6 is affected by cobalt dichloride [PMID 19376846]; colforsin daropate hydrochloride [PMID 16751804]; coumestrol [PMID 19167446]; cryptolepine [PMID 16120219]; cyclosporin A [PMID 20106945, 25562108, 27989131]; deguelin [PMID 34642769]; diclofenac [PMID 24752500]; dioxygen [PMID 26516004]; disodium selenite [PMID 16705456]; diuron [PMID 35967413]; doxorubicin [PMID 30031762]; endosulfan [PMID 26159488]; estrogen [PMID 21233418]; ethyl methanesulfonate [PMID 23649840]; etoposide [PMID 16120219]; genistein [PMID 16474171]; lipopolysaccharide [PMID 28070326]; lithium chloride [PMID 17440966, 22493441]; lucanthone [PMID 21148553]; methyl methanesulfonate [PMID 23649840]; mitomycin C [PMID 24211769]; niclosamide [PMID 28284560, 31398420, 36318118]; ochratoxin A [PMID 30428381, 30763683]; oligomycin [PMID 32368861]; paracetamol [PMID 18544908, 22230336, 26690555, 33387578].
CDC6 is affected by parathion [PMID 17390078, 17622325]; phenethyl isothiocyanate [PMID 26678675]; phytoestrogen [PMID 18310284]; picoxystrobin [PMID 33512557, 34642769]; pirinixic acid [PMID 19710929]; piroxicam [PMID 21858171]; polychlorobiphenyl [PMID 16474171]; progesterone [PMID 18070364]; quercetin [PMID 15309432, 17639512, 21632981]; quinolin-8-ol [PMID 21632981]; raloxifene hydrochloride [PMID 26660119]; ribonucleotide; rotenone [PMID 32368861, 34642769]; silicon dioxide [PMID 23806026]; silver(1+) nitrate [PMID 22831968]; simvastatin [PMID 17428261]; sunitinib [PMID 31533062]; tamibarotene [PMID 15498508]; tamoxifen [PMID 24758408]; tebufenpyrad [PMID 34642769]; testosterone [PMID 21592394]; trichostatin A [PMID 28542535]; triclosan [PMID 30510588]; troglitazone [PMID 19140230]; valproic acid [PMID 23179753].
CDC6 is in a complex with E2F1; E2F2; E2F3; E2F4; E2F5; RB1; RBL1; RBL2; RORA.